Akt (Protein kinase B, PKB) family
Class: enzyme

Members:
1. AKT serine/threonine kinase 1: AKT1 (AKT serine/threonine kinase 1)
2. AKT serine/threonine kinase 2: AKT2 (AKT serine/threonine kinase 2)
3. AKT serine/threonine kinase 3: AKT3 (AKT serine/threonine kinase 3)